ZNF572 (Homo sapiens): relations recorded in Comparative Toxicogenomics Database
This database curates links between chemicals and genes. Its gene-to-gene pairs are inferred by rule, often only because both genes are linked to the same chemical, so the cited papers may not show a direct effect.

ZNF572 has its expression controlled by INS [PMID 28628672].
ZNF572 is affected by (+)-catechin [PMID 24763279]; 3-isobutyl-1-methyl-7H-xanthine [PMID 28628672]; 4,4'-sulfonyldiphenol [PMID 28628672]; CGP 52608 [PMID 28238834]; Delta(9)-tetrahydrocannabinol [PMID 29691375]; Gold [PMID 25523186]; arsenite(3-) [PMID 23974009]; benzo[a]pyrene [PMID 27901495]; bisphenol A [PMID 28628672, 31715268]; copper(II) sulfate [PMID 19549813]; dexamethasone [PMID 28628672]; indometacin [PMID 28628672]; iron dichloride [PMID 35984750]; potassium chromate [PMID 22714537]; propanal [PMID 26079696]; sodium arsenite [PMID 22714537]; succimer [PMID 26378955]; urethane [PMID 28818685]; valproic acid [PMID 29154799].
ZNF572 is in a complex with RORA.